MNXR179483: RXN-6841

Reaction: FADH2 + 2 H(+) + dihydroxyacetone phosphate = FAD + sn-glycerol 1-phosphate
Mass and charge balanced.

The same reaction in each source database:
- ModelSEED rxn30880 (RXN-6841; reac_880): FAD + DL-Glyceryl 1-phosphate = Glycerone-phosphate + FADH2
